Organism: Homo sapiens

## Function
Mediates equilibrative transport of purine, pyrimidine nucleosides and the purine base hypoxanthine. Less sensitive than SLC29A1 to inhibition by nitrobenzylthioinosine (NBMPR), dipyridamole, dilazep and draflazine

## Transport
Mercaptopurine: Cytosol <=> Extracellular Space; transporter in Cell Membrane

Enzyme or complex: Equilibrative nucleoside transporter 2 (SLC29A2, UniProt Q14542)